Reaction: Adenine + Inosine <-> Hypoxanthine + Adenosine (SABIO-RK)

Escherichia coli: purine-nucleoside phosphorylase (EC 2.4.2.1).
  - Inosine + Adenine => Adenosine + Hypoxanthine; rate law Michaelis-Menten; pH 7.1, 37 °C; concentration(Adenine) 0.0003 M, concentration(Phosphate) 0.001 M, concentration(unknown compound) 5e-07 to 1.167e-06 katal l^-1, concentration(Inosine) 0 to 0.002 M, Km(Inosine) 0.00055 M, Vmax 0.001667 mol s^-1 g^-1
Escherichia coli: purine-nucleoside phosphorylase (EC 2.4.2.1). Source: Purine nucleoside phosphorylase from Escherichia coli and Salmonella typhimurium. Purification and some properties (PMID 235429).
  - Adenine + Inosine => Adenosine + Hypoxanthine; cofactor Phosphate; rate law Michaelis-Menten; pH 7.1, 37 °C; Vmax 0.00145 mol s^-1 g^-1, concentration(Phosphate) 0.001 M, concentration(Inosine) 0.002 M, Km(Adenine) 0.00011 M, concentration(unknown compound) 5e-07 to 1.167e-06 katal l^-1, concentration(Adenine) 0 to 0.0003 M